corvitin
Homo sapiens, Comparative Toxicogenomics Database, MeSH C558416

Effects on cell and tissue processes:
- corvitin affects regulation of blood circulation, in Eye (PMID 23530417)
- corvitin affects regulation of superoxide anion generation, in Neutrophils (PMID 21848223)
